Curated chemical-gene interactions, Comparative Toxicogenomics Database
Organism: Mus musculus

Interactions in context:
- the compound inhibits the reaction [[Lipopolysaccharides co-treated with IFNG protein] results in increased activity of NOS2 protein] (PMID 9354585)
- the compound inhibits the reaction [[Lipopolysaccharides co-treated with IFNG protein] results in increased expression of NOS2 mRNA] (PMID 9354585)
- the compound inhibits the reaction [[Lipopolysaccharides co-treated with IFNG protein] results in increased expression of NOS2 protein] (PMID 9354585)

Compound: adefovir dipivoxil (MeSH C106812)
